Metabolic pathways and evolutionary analysis of flavonoids, flavonols, and isoflavones in A
The whole-genome map of Astragalus mongholicus provides ideas for the synthesis of glutathione and flavonoid. Miaozhuo Yao, et al. BMC Genomics. 2025;26(NA). PMC12752220, F7

Metabolic pathways and evolutionary analysis of flavonoids, flavonols, and isoflavones in A. mongholicus. (a) Flavonoid pathway (blue), isoflavone pathway (yellow), flavonoid and flavonol pathway (green). (b) 23 genes were compared with flavone biosynthesis of Arabidopsis thaliana and Medicago truncatula
